Regulator: ASCL4 (achaete-scute family bHLH transcription factor 4)
Species: Homo sapiens
Database: CollecTRI2
Regulator class: DNA-binding transcription factor
Content: signed links from curated resources and from text mining of abstracts (ExTRI2); counts in brackets are statements of an increase or a decrease

Activated targets (3):
- AKT1 (AKT serine/threonine kinase 1): ExTRI2; PMID 28334272
- GSK3B (glycogen synthase kinase 3 beta): ExTRI2; PMID 28334272
- FOXM1 (forkhead box M1): ExTRI2; PMID 34358518

Repressed targets (1):
- CDH1 (cadherin 1): ExTRI2; PMID 28334272
